# CopR regulon

Organism: Oenococcus oeni PSU-1
Source: RegPrecise 3
Regulator type: Transcription factor
Regulation mode: repressor
Size: 2 genes in 1 operons
Method: comparative genomics reconstruction; positions are relative to the first gene's start codon

Regulated operons:
- copR-copB. Site: AAGTCTACAAGTGTAGACTA at -30 (score 5.8). Genes: copR (OEOE_1648): Copper transport transcriptional regulator CopR, CopY family; copB (OEOE_1647): Copper-translocating P-type ATPase (EC 3.6.3.4).

Biological process: Copper homeostasis
Effector: Copper ion, (Cu2+)
Regulator family: CopY
Regulator locus tag: OEOE_1648
Regulog: CopR - Lactobacillaceae
